Relations of Homo sapiens DHRS9 in Comparative Toxicogenomics Database, through Pathway Commons
Gene-to-gene relations here were derived automatically, often by joining two papers through a shared chemical. They need not mean that one gene acts on the other.

DHRS9 catalyses a step that follows the step catalysed by LRAT [PMID 11304534, 18316031]; RBP1 [PMID 11304534, 16150442]; STRA6 [PMID 11304534, 18316031].
DHRS9 controls consumption of all-trans-retinol [PMID 1889753, 2935875, 3013304, 9228021, 9677409, 10329026 and 3 more].
DHRS9 has its expression controlled by BMP4 [PMID 34480604]; EGF [PMID 34480604]; ESR2 [PMID 20404318]; FGF1 [PMID 34480604]; FGF2 [PMID 34480604]; FGF9 [PMID 34480604]; HGF [PMID 34480604]; INHBA [PMID 34480604]; WNT3A [PMID 34480604].
DHRS9 has its state changed by ADIPOQ [PMID 19081562, 20404318]; AKR1C3 [PMID 19010312, 20036328, 20404318]; BMP15 [PMID 20404318, 22366471]; BMP2 [PMID 20404318, 23313114]; CGA [PMID 19501113, 20378682, 20404318, 22451503]; CGB3 [PMID 8263139, 18191855, 19368227, 20130263, 20404318, 22429990 and 2 more]; CGB5 [PMID 8263139, 18191855, 19368227, 20130263, 20404318, 22429990 and 2 more]; CGB8 [PMID 8263139, 18191855, 19368227, 20130263, 20404318, 22429990 and 2 more]; COMT [PMID 15288375, 20404318]; CYP19A1 [PMID 9435150, 16024248, 16030167, 16054388, 16569475, 20404318 and 4 more]; CYP1A1 [PMID 20404318, 31374317]; CYP2C19 [PMID 9714305, 20404318]; ESR1 [PMID 16061840, 20404318]; ESRRA [PMID 20351196, 20404318]; FGF8 [PMID 20404318]; FGF9 [PMID 20404318, 22798350]; FSHB [PMID 8263139, 17028438, 18535249, 19081562, 19501113, 20404318 and 12 more]; GDF9 [PMID 20404318, 22366471]; HSD17B1 [PMID 16054388, 18855374, 20404318]; HSD17B12 [PMID 16166196, 17280614, 17641292, 20404318]; HSD17B2 [PMID 16054388, 20404318]; HSD17B4 [PMID 16054388, 20404318]; HSD17B7 [PMID 16054388, 20404318]; IGF1 [PMID 17656051, 19081562, 20404318, 21239528, 21315524, 22798350 and 2 more]; IGF2 [PMID 20404318, 24055520].
DHRS9 has its state changed by LHB [PMID 8263139, 19394185, 20404318, 23433069]; NAMPT [PMID 20404318, 23315983]; PRL [PMID 2943108, 12650681, 20404318]; SULT1E1 [PMID 20404318]; TGFB1 [PMID 18635743, 20404318]; TNF [PMID 16030167, 20404318].
DHRS9 is affected by 17beta-estradiol [PMID 20404318]; 2,2',4,4'-Tetrabromodiphenyl ether [PMID 23146750]; 2,3,7,8-tetrachlorodibenzodioxine [PMID 23152189]; 3,3',4,4',5-pentachlorobiphenyl [PMID 21703328]; 5-aza-2'-deoxycytidine [PMID 19194470]; 9-cis-retinoic acid [PMID 11304534]; Arsenic [PMID 32525701]; Arsenic Trioxide [PMID 15894607]; CHIR 99021 [PMID 34480604]; Copper [PMID 20971185]; Heliotrine [PMID 26100227]; L-ascorbic acid [PMID 34480604]; L-ascorbic acid 2-phosphate [PMID 34480604]; N(alpha)-methyl-L-tryptophan [PMID 31054353]; O-methyleugenol [PMID 32234424]; Rosiglitazone [PMID 16982809, 25572481]; S-(1,2-dichlorovinyl)-L-cysteine [PMID 35811015]; Senkirkine [PMID 26100227]; XAV939 [PMID 34480604]; aflatoxin B1 [PMID 22100608, 32234424]; aflatoxin M1 [PMID 30928695]; all-trans-retinoic acid [PMID 11304534, 15894607, 33167477]; antimonite [PMID 32076005]; arotinoid acid [PMID 34480604]; arsenite(3-) [PMID 32076005].
DHRS9 is affected by avobenzone [PMID 31016361]; benzene [PMID 19162166]; benzo[a]pyrene [PMID 27901495, 30453624, 32234424]; beta-naphthoflavone [PMID 32858204]; butanal [PMID 25014914, 26079696]; butane-2,3-dione [PMID 30710127]; cortisol [PMID 34480604]; crocidolite asbestos [PMID 25351596]; cyclosporin A [PMID 27989131]; dioxygen [PMID 26516004]; doxorubicin [PMID 29803840]; formaldehyde [PMID 27664576]; hexanal [PMID 25014914]; isotretinoin [PMID 18769122, 20436886]; lipopolysaccharide [PMID 35811015]; methylisothiazolinone [PMID 31629900]; octanal [PMID 25014914]; paracetamol [PMID 17093179, 26690555, 29246445]; pentanal [PMID 25014914, 26079696]; pentane-2,3-dione [PMID 30710127]; perfluorooctanoic acid [PMID 37738295]; phenobarbital [PMID 19084549, 19159669]; propanal [PMID 25014914, 26079696]; pyrrolizidine alkaloid [PMID 26100227]; senecionine [PMID 26100227].
DHRS9 is affected by silicon dioxide [PMID 25351596, 25895662]; sodium arsenite [PMID 34032870]; triclosan [PMID 30510588]; troglitazone [PMID 19140230, 25572481]; valproic acid [PMID 29154799]; vorinostat [PMID 18769122].
DHRS9 is in a complex with TMEM121B.